Curated chemical-gene interactions, Comparative Toxicogenomics Database (part 5 of 11)
Organism: Homo sapiens

- Omeprazole inhibits the reaction [the compound results in decreased expression of IL10 protein] (PMID 38341112)
- acanthoic acid inhibits the reaction [[the compound co-treated with Lipopolysaccharides] results in increased expression of IL18 mRNA] (PMID 28964808)
- acanthoic acid inhibits the reaction [[the compound co-treated with Lipopolysaccharides] results in increased expression of IL18 protein] (PMID 28964808)
- acanthoic acid inhibits the reaction [the compound results in increased expression of IL18 mRNA] (PMID 28964808)
- [the compound co-treated with Folic Acid] results in increased expression of IL18 mRNA (PMID 23378141)
- [the compound co-treated with Lipopolysaccharides] results in increased expression of IL18 mRNA (PMID 28964808)
- [the compound co-treated with Lipopolysaccharides] results in increased expression of IL18 protein (PMID 28964808)
- IL18 gene SNP affects the susceptibility to the compound (PMID 24349532)
- PRKAA1 protein promotes the reaction [acanthoic acid inhibits the reaction [the compound results in increased expression of IL18 mRNA]] (PMID 28964808)
- pterostilbene inhibits the reaction [the compound results in increased expression of IL18 protein] (PMID 34474091)
- RIPK3 protein inhibits the reaction [pterostilbene inhibits the reaction [the compound results in increased expression of IL18 protein]] (PMID 34474091)
- acanthoic acid inhibits the reaction [[the compound co-treated with Lipopolysaccharides] results in decreased expression of IL1A mRNA] (PMID 28964808)
- [the compound co-treated with Lipopolysaccharides] results in decreased expression of IL1A mRNA (PMID 28964808)
- the compound results in increased expression of and results in increased secretion of IL1A protein (PMID 34474091)
- [[Gasoline co-treated with the compound] results in increased abundance of [Particulate Matter co-treated with Polycyclic Aromatic Hydrocarbons]] which results in increased expression of IL1A mRNA (PMID 29432896)
- NFATC4 protein inhibits the reaction [pterostilbene inhibits the reaction [the compound results in increased secretion of IL1A protein]] (PMID 34474091)
- pterostilbene inhibits the reaction [the compound results in increased expression of and results in increased secretion of IL1A protein] (PMID 34474091)
- acanthoic acid inhibits the reaction [[the compound co-treated with Lipopolysaccharides] results in increased cleavage of IL1B protein] (PMID 28964808)
- acanthoic acid inhibits the reaction [[the compound co-treated with Lipopolysaccharides] results in increased expression of IL1B mRNA] (PMID 28964808)
- acanthoic acid inhibits the reaction [the compound results in increased expression of IL1B mRNA] (PMID 28964808)
- [the compound co-treated with Lipopolysaccharides] results in increased cleavage of IL1B protein (PMID 28964808)
- [the compound co-treated with Lipopolysaccharides] results in increased expression of IL1B mRNA (PMID 28964808)
- the compound results in increased expression of and results in increased secretion of IL1B protein (PMID 33161052)
- [[Gasoline co-treated with the compound] results in increased abundance of [Particulate Matter co-treated with Polycyclic Aromatic Hydrocarbons]] which results in increased expression of IL1B mRNA (PMID 29432896)
- PRKAA1 protein promotes the reaction [acanthoic acid inhibits the reaction [the compound results in increased expression of IL1B mRNA]] (PMID 28964808)
- pterostilbene inhibits the reaction [the compound results in increased expression of IL1B protein] (PMID 34474091)
- pyrrolidine dithiocarbamic acid inhibits the reaction [the compound results in increased expression of and results in increased secretion of IL1B protein] (PMID 33161052)
- rhoifolin inhibits the reaction [the compound results in increased expression of IL1B mRNA] (PMID 35685625)
- RIPK3 protein inhibits the reaction [pterostilbene inhibits the reaction [the compound results in increased expression of IL1B protein]] (PMID 34474091)
- TLR3 protein affects the reaction [the compound results in increased expression of and results in increased secretion of IL1B protein] (PMID 33161052)
- [[Gasoline co-treated with the compound] results in increased abundance of [Particulate Matter co-treated with Polycyclic Aromatic Hydrocarbons]] which results in increased expression of IL24 mRNA (PMID 29432896)
- [the compound co-treated with Folic Acid] results in increased expression of IL37 mRNA (PMID 23378141)
- acanthoic acid inhibits the reaction [[the compound co-treated with Lipopolysaccharides] results in increased expression of IL6 mRNA] (PMID 28964808)
- [the compound co-treated with Lipopolysaccharides] results in increased expression of IL6 mRNA (PMID 28964808)
- the compound results in increased expression of and results in increased secretion of IL6 protein (PMID 33161052)
- Omeprazole inhibits the reaction [the compound results in increased expression of IL6 protein] (PMID 38341112)
- pterostilbene inhibits the reaction [the compound results in increased expression of IL6 mRNA] (PMID 34474091)
- pterostilbene inhibits the reaction [the compound results in increased secretion of IL6 protein] (PMID 34474091)
- pyrrolidine dithiocarbamic acid inhibits the reaction [the compound results in increased expression of and results in increased secretion of IL6 protein] (PMID 33161052)
- rhoifolin inhibits the reaction [the compound results in increased expression of IL6 mRNA] (PMID 35685625)
- RIPK3 protein inhibits the reaction [pterostilbene inhibits the reaction [the compound results in increased expression of IL6 mRNA]] (PMID 34474091)
- TLR3 protein affects the reaction [the compound results in increased expression of and results in increased secretion of IL6 protein] (PMID 33161052)
- [[Gasoline co-treated with the compound] results in increased abundance of [Particulate Matter co-treated with Polycyclic Aromatic Hydrocarbons]] which results in increased expression of IMPA2 mRNA (PMID 29432896)
- [the compound co-treated with Folic Acid] results in decreased expression of INHBE mRNA (PMID 23378141)
- [[Gasoline co-treated with the compound] results in increased abundance of [Particulate Matter co-treated with Polycyclic Aromatic Hydrocarbons]] which results in decreased expression of INIP mRNA (PMID 29432896)
- [[Gasoline co-treated with the compound] results in increased abundance of [Particulate Matter co-treated with Polycyclic Aromatic Hydrocarbons]] which results in increased expression of INO80E mRNA (PMID 29432896)
- [[Gasoline co-treated with the compound] results in increased abundance of [Particulate Matter co-treated with Polycyclic Aromatic Hydrocarbons]] which results in decreased expression of INSIG1 mRNA (PMID 29432896)
- [the compound co-treated with Folic Acid] results in increased expression of INSIG2 mRNA (PMID 23378141)
- acanthoic acid inhibits the reaction [[the compound co-treated with Lipopolysaccharides] results in increased expression of IRAK4 mRNA] (PMID 28964808)
- acanthoic acid inhibits the reaction [[the compound co-treated with Lipopolysaccharides] results in increased expression of IRAK4 protein] (PMID 28964808)
- acanthoic acid inhibits the reaction [the compound results in increased expression of IRAK4 protein] (PMID 28964808)
- [the compound co-treated with Lipopolysaccharides] results in increased expression of IRAK4 mRNA (PMID 28964808)
- [the compound co-treated with Lipopolysaccharides] results in increased expression of IRAK4 protein (PMID 28964808)
- PRKAA1 protein promotes the reaction [acanthoic acid inhibits the reaction [the compound results in increased expression of IRAK4 protein]] (PMID 28964808)
- [[Gasoline co-treated with the compound] results in increased abundance of [Particulate Matter co-treated with Polycyclic Aromatic Hydrocarbons]] which results in increased expression of IRF1 mRNA (PMID 29432896)
- [[Gasoline co-treated with the compound] results in increased abundance of [Particulate Matter co-treated with Polycyclic Aromatic Hydrocarbons]] which results in increased expression of IRF3 mRNA (PMID 29432896)
- [[Gasoline co-treated with the compound] results in increased abundance of [Particulate Matter co-treated with Polycyclic Aromatic Hydrocarbons]] which results in decreased expression of ITFG2 mRNA (PMID 29432896)
- [[Gasoline co-treated with the compound] results in increased abundance of [Particulate Matter co-treated with Polycyclic Aromatic Hydrocarbons]] which results in increased expression of ITGB4 mRNA (PMID 29432896)
- [[Gasoline co-treated with the compound] results in increased abundance of [Particulate Matter co-treated with Polycyclic Aromatic Hydrocarbons]] which results in decreased expression of ITGB5 mRNA (PMID 29432896)
- Cycloheximide inhibits the reaction [the compound results in increased expression of ITPR1 mRNA] (PMID 17241155)
- Dactinomycin inhibits the reaction [the compound results in increased expression of ITPR1 mRNA] (PMID 17241155)
- the compound results in increased expression of and affects the localization of ITPR1 protein (PMID 17241155)
- Fomepizole inhibits the reaction [the compound results in increased expression of and affects the localization of ITPR1 protein] (PMID 17241155)
- ITPR1 protein promotes the reaction [the compound metabolite results in increased abundance of Calcium] (PMID 17241155)
- Uric Acid inhibits the reaction [the compound results in increased expression of and affects the localization of ITPR1 protein] (PMID 17241155)
- xestospongin C inhibits the reaction [the compound results in increased expression of and affects the localization of ITPR1 protein] (PMID 17241155)
- [[Gasoline co-treated with the compound] results in increased abundance of [Particulate Matter co-treated with Polycyclic Aromatic Hydrocarbons]] which results in increased expression of JAG2 mRNA (PMID 29432896)
- [[Gasoline co-treated with the compound] results in increased abundance of [Particulate Matter co-treated with Polycyclic Aromatic Hydrocarbons]] which results in decreased expression of JMJD8 mRNA (PMID 29432896)
- [the compound co-treated with Folic Acid] results in increased expression of JUN mRNA (PMID 23378141)
- JUN promotes the reaction [the compound results in increased expression of and results in increased activity of RUNX2 protein] (PMID 32198086)
- [[Gasoline co-treated with the compound] results in increased abundance of [Particulate Matter co-treated with Polycyclic Aromatic Hydrocarbons]] which results in increased expression of JUP mRNA (PMID 29432896)
- [[Gasoline co-treated with the compound] results in increased abundance of [Particulate Matter co-treated with Polycyclic Aromatic Hydrocarbons]] which results in decreased expression of KCNJ2 mRNA (PMID 29432896)
- [the compound co-treated with Folic Acid] results in increased expression of KDM3A mRNA (PMID 23378141)
- [the compound co-treated with Folic Acid] results in increased expression of KDM7A mRNA (PMID 23378141)
- [the compound co-treated with Folic Acid] results in increased expression of KLHL4 mRNA (PMID 23378141)
- [the compound co-treated with Folic Acid] results in increased expression of KMT2C mRNA (PMID 23378141)
- [[Gasoline co-treated with the compound] results in increased abundance of [Particulate Matter co-treated with Polycyclic Aromatic Hydrocarbons]] which results in increased expression of KRT16 mRNA (PMID 29432896)
- [[Gasoline co-treated with the compound] results in increased abundance of [Particulate Matter co-treated with Polycyclic Aromatic Hydrocarbons]] which results in increased expression of KRT17P3 mRNA (PMID 29432896)
- [[Gasoline co-treated with the compound] results in increased abundance of [Particulate Matter co-treated with Polycyclic Aromatic Hydrocarbons]] which results in increased expression of KRT19 mRNA (PMID 29432896)
- [[Gasoline co-treated with the compound] results in increased abundance of [Particulate Matter co-treated with Polycyclic Aromatic Hydrocarbons]] which results in increased expression of KRT23 mRNA (PMID 29432896)
- [[Gasoline co-treated with the compound] results in increased abundance of [Particulate Matter co-treated with Polycyclic Aromatic Hydrocarbons]] which results in increased expression of KRT5 mRNA (PMID 29432896)
- [[Gasoline co-treated with the compound] results in increased abundance of [Particulate Matter co-treated with Polycyclic Aromatic Hydrocarbons]] which results in increased expression of KRT6B mRNA (PMID 29432896)
- [[Gasoline co-treated with the compound] results in increased abundance of [Particulate Matter co-treated with Polycyclic Aromatic Hydrocarbons]] which results in increased expression of KRT6C mRNA (PMID 29432896)
- [[Gasoline co-treated with the compound] results in increased abundance of [Particulate Matter co-treated with Polycyclic Aromatic Hydrocarbons]] which results in decreased expression of KRT80 mRNA (PMID 29432896)
- [[Gasoline co-treated with the compound] results in increased abundance of [Particulate Matter co-treated with Polycyclic Aromatic Hydrocarbons]] which results in increased expression of KRTCAP3 mRNA (PMID 29432896)
- the compound binds to and results in decreased activity of L1CAM protein (PMID 18165316, 29109170)
- L1CAM protein modified form results in increased susceptibility to the compound (PMID 29109170)
- Octanols analog inhibits the reaction [the compound binds to and results in decreased activity of L1CAM protein] (PMID 18165316)
- [[Gasoline co-treated with the compound] results in increased abundance of [Particulate Matter co-treated with Polycyclic Aromatic Hydrocarbons]] which results in decreased expression of LACTB mRNA (PMID 29432896)
- [[Gasoline co-treated with the compound] results in increased abundance of [Particulate Matter co-treated with Polycyclic Aromatic Hydrocarbons]] which results in increased expression of LAMB3 mRNA (PMID 29432896)
- pterostilbene inhibits the reaction [the compound results in decreased expression of LAMP1 protein] (PMID 34405320)
- [[Gasoline co-treated with the compound] results in increased abundance of [Particulate Matter co-treated with Polycyclic Aromatic Hydrocarbons]] which results in decreased expression of LAMP2 mRNA (PMID 29432896)
- [[Gasoline co-treated with the compound] results in increased abundance of [Particulate Matter co-treated with Polycyclic Aromatic Hydrocarbons]] which results in decreased expression of LBH mRNA (PMID 29432896)
- [[Gasoline co-treated with the compound] results in increased abundance of [Particulate Matter co-treated with Polycyclic Aromatic Hydrocarbons]] which results in decreased expression of LDLR mRNA (PMID 29432896)
- [[Gasoline co-treated with the compound] results in increased abundance of [Particulate Matter co-treated with Polycyclic Aromatic Hydrocarbons]] which results in increased expression of LHFPL2 mRNA (PMID 29432896)
- [[Gasoline co-treated with the compound] results in increased abundance of [Particulate Matter co-treated with Polycyclic Aromatic Hydrocarbons]] which results in decreased expression of LINC00938 mRNA (PMID 29432896)
- [[Gasoline co-treated with the compound] results in increased abundance of [Particulate Matter co-treated with Polycyclic Aromatic Hydrocarbons]] which results in decreased expression of LMBR1 mRNA (PMID 29432896)
- [[Gasoline co-treated with the compound] results in increased abundance of [Particulate Matter co-treated with Polycyclic Aromatic Hydrocarbons]] which results in increased expression of LMO4 mRNA (PMID 29432896)
- [[Gasoline co-treated with the compound] results in increased abundance of [Particulate Matter co-treated with Polycyclic Aromatic Hydrocarbons]] which results in increased expression of LONP1 mRNA (PMID 29432896)
- [the compound co-treated with Folic Acid] results in increased expression of LOX mRNA (PMID 23378141)
- [[Gasoline co-treated with the compound] results in increased abundance of [Particulate Matter co-treated with Polycyclic Aromatic Hydrocarbons]] which results in decreased expression of LPIN1 mRNA (PMID 29432896)
- [the compound co-treated with Folic Acid] results in increased expression of LRAT mRNA (PMID 23378141)
- LRP6 protein mutant form results in decreased susceptibility to the compound (PMID 30976847)
- [[Gasoline co-treated with the compound] results in increased abundance of [Particulate Matter co-treated with Polycyclic Aromatic Hydrocarbons]] which results in increased expression of LRPAP1 mRNA (PMID 29432896)
- [[Gasoline co-treated with the compound] results in increased abundance of [Particulate Matter co-treated with Polycyclic Aromatic Hydrocarbons]] which results in decreased expression of LSS mRNA (PMID 29432896)
- [[Gasoline co-treated with the compound] results in increased abundance of [Particulate Matter co-treated with Polycyclic Aromatic Hydrocarbons]] which results in increased expression of LTBP4 mRNA (PMID 29432896)
- Chloroquine promotes the reaction [the compound results in increased expression of MAP1LC3B protein] (PMID 24095927)
- pterostilbene inhibits the reaction [the compound results in decreased expression of MAP1LC3B protein] (PMID 34405320)
- SESN2 protein promotes the reaction [pterostilbene inhibits the reaction [the compound results in decreased expression of MAP1LC3B protein]] (PMID 34405320)
- [the compound co-treated with Folic Acid] results in increased expression of MAP3K13 mRNA (PMID 23378141)
- [[Gasoline co-treated with the compound] results in increased abundance of [Particulate Matter co-treated with Polycyclic Aromatic Hydrocarbons]] which results in increased expression of MAP7D1 mRNA (PMID 29432896)
- 2-(2-amino-3-methoxyphenyl)-4H-1-benzopyran-4-one inhibits the reaction [the compound results in increased phosphorylation of MAPK1 protein] (PMID 18295389)
- 2-(4-morpholinyl)-8-phenyl-4H-1-benzopyran-4-one inhibits the reaction [the compound results in increased phosphorylation of MAPK1 protein] (PMID 18295389)
- 3-(3,4-dimethoxyphenyl)propenoic acid inhibits the reaction [the compound results in increased phosphorylation of MAPK1 protein] (PMID 29940154)
- the compound results in increased phosphorylation of and results in increased activity of MAPK1 protein (PMID 18295389)
- [Nicotine co-treated with the compound] results in increased phosphorylation of MAPK1 protein (PMID 24201001)
- pinocembrin inhibits the reaction [the compound results in increased phosphorylation of MAPK1 protein] (PMID 18295389)
- Propolis inhibits the reaction [the compound results in increased phosphorylation of MAPK1 protein] (PMID 18295389)
- 2-(2-amino-3-methoxyphenyl)-4H-1-benzopyran-4-one inhibits the reaction [the compound results in increased phosphorylation of MAPK3 protein] (PMID 18295389)
- 2-(4-morpholinyl)-8-phenyl-4H-1-benzopyran-4-one inhibits the reaction [the compound results in increased phosphorylation of MAPK3 protein] (PMID 18295389)
- 3-(3,4-dimethoxyphenyl)propenoic acid inhibits the reaction [the compound results in increased phosphorylation of MAPK3 protein] (PMID 29940154)
- the compound results in increased phosphorylation of and results in increased activity of MAPK3 protein (PMID 18295389)
- pinocembrin inhibits the reaction [the compound results in increased phosphorylation of MAPK3 protein] (PMID 18295389)
- Propolis inhibits the reaction [the compound results in increased phosphorylation of MAPK3 protein] (PMID 18295389)
- MAPK8 promotes the reaction [the compound results in increased expression of and results in increased activity of RUNX2 protein] (PMID 32198086)
- [[Gasoline co-treated with the compound] results in increased abundance of [Particulate Matter co-treated with Polycyclic Aromatic Hydrocarbons]] which results in increased expression of MAPRE2 mRNA (PMID 29432896)
- [the compound co-treated with Folic Acid] results in increased expression of MBNL3 mRNA (PMID 23378141)
- [[Gasoline co-treated with the compound] results in increased abundance of [Particulate Matter co-treated with Polycyclic Aromatic Hydrocarbons]] which results in increased expression of MCM5 mRNA (PMID 29432896)
- [[Gasoline co-treated with the compound] results in increased abundance of [Particulate Matter co-treated with Polycyclic Aromatic Hydrocarbons]] which results in decreased expression of MED20 mRNA (PMID 29432896)
- [the compound co-treated with Folic Acid] results in increased expression of MEIS2 mRNA (PMID 23378141)
- [[Gasoline co-treated with the compound] results in increased abundance of [Particulate Matter co-treated with Polycyclic Aromatic Hydrocarbons]] which results in decreased expression of METAP1 mRNA (PMID 29432896)
- [[Gasoline co-treated with the compound] results in increased abundance of [Particulate Matter co-treated with Polycyclic Aromatic Hydrocarbons]] which results in decreased expression of METTL5 mRNA (PMID 29432896)
- Silybin inhibits the reaction [the compound results in decreased expression of MFN1 protein] (PMID 35158046)
- [[Gasoline co-treated with the compound] results in increased abundance of [Particulate Matter co-treated with Polycyclic Aromatic Hydrocarbons]] which results in decreased expression of MGAT2 mRNA (PMID 29432896)
- [[Gasoline co-treated with the compound] results in increased abundance of [Particulate Matter co-treated with Polycyclic Aromatic Hydrocarbons]] which results in increased expression of MIB2 mRNA (PMID 29432896)
- 4-benzyl-2-methyl-1,2,4-thiadiazolidine-3,5-dione inhibits the reaction [the compound results in increased expression of MIR302B] (PMID 21878650)
- Lithium inhibits the reaction [the compound results in increased expression of MIR302B] (PMID 21878650)
- 4-benzyl-2-methyl-1,2,4-thiadiazolidine-3,5-dione inhibits the reaction [the compound results in increased expression of MIR497] (PMID 21878650)
- Lithium inhibits the reaction [the compound results in increased expression of MIR497] (PMID 21878650)
- [[Gasoline co-treated with the compound] results in increased abundance of [Particulate Matter co-treated with Polycyclic Aromatic Hydrocarbons]] which results in decreased expression of MITD1 mRNA (PMID 29432896)
- pterostilbene inhibits the reaction [the compound results in increased phosphorylation of MLKL protein] (PMID 34474091)
- [[Gasoline co-treated with the compound] results in increased abundance of [Particulate Matter co-treated with Polycyclic Aromatic Hydrocarbons]] which results in increased expression of MMS19 mRNA (PMID 29432896)
- [[Gasoline co-treated with the compound] results in increased abundance of [Particulate Matter co-treated with Polycyclic Aromatic Hydrocarbons]] which results in increased expression of MPZL2 mRNA (PMID 29432896)
- [[Gasoline co-treated with the compound] results in increased abundance of [Particulate Matter co-treated with Polycyclic Aromatic Hydrocarbons]] which results in decreased expression of MRPL3 mRNA (PMID 29432896)
- [[Gasoline co-treated with the compound] results in increased abundance of [Particulate Matter co-treated with Polycyclic Aromatic Hydrocarbons]] which results in increased expression of MRPL41 mRNA (PMID 29432896)
- [[Gasoline co-treated with the compound] results in increased abundance of [Particulate Matter co-treated with Polycyclic Aromatic Hydrocarbons]] which results in increased expression of MRPL55 mRNA (PMID 29432896)
- the compound promotes the reaction [Dopamine results in increased activity of MTR protein] (PMID 14745455)
- [the compound co-treated with Folic Acid] results in increased expression of MXD1 mRNA (PMID 23378141)
- [[Gasoline co-treated with the compound] results in increased abundance of [Particulate Matter co-treated with Polycyclic Aromatic Hydrocarbons]] which results in decreased expression of MXRA7 mRNA (PMID 29432896)
- [[Gasoline co-treated with the compound] results in increased abundance of [Particulate Matter co-treated with Polycyclic Aromatic Hydrocarbons]] which results in increased expression of MYDGF mRNA (PMID 29432896)
- MYL2 gene SNP affects the susceptibility to the compound (PMID 35713687)
- ML 7 inhibits the reaction [the compound results in increased activity of MYLK protein] (PMID 10198341)
- [[Gasoline co-treated with the compound] results in increased abundance of [Particulate Matter co-treated with Polycyclic Aromatic Hydrocarbons]] which results in increased expression of MZF1 mRNA (PMID 29432896)
- [[Gasoline co-treated with the compound] results in increased abundance of [Particulate Matter co-treated with Polycyclic Aromatic Hydrocarbons]] which results in decreased expression of MZT1 mRNA (PMID 29432896)
- [[Gasoline co-treated with the compound] results in increased abundance of [Particulate Matter co-treated with Polycyclic Aromatic Hydrocarbons]] which results in increased expression of NAT9 mRNA (PMID 29432896)
- [[Gasoline co-treated with the compound] results in increased abundance of [Particulate Matter co-treated with Polycyclic Aromatic Hydrocarbons]] which results in decreased expression of NAV2 mRNA (PMID 29432896)
- [Folic Acid co-treated with the compound] results in decreased expression of NAV3 mRNA (PMID 25566775)
- [[Gasoline co-treated with the compound] results in increased abundance of [Particulate Matter co-treated with Polycyclic Aromatic Hydrocarbons]] which results in decreased expression of NCK1 mRNA (PMID 29432896)
- Silybin inhibits the reaction [the compound results in increased expression of NCOA4 mRNA] (PMID 35595033)
- [the compound co-treated with Folic Acid] results in increased expression of NDRG1 mRNA (PMID 23378141)
- [[Gasoline co-treated with the compound] results in increased abundance of [Particulate Matter co-treated with Polycyclic Aromatic Hydrocarbons]] which results in increased expression of NDRG1 mRNA (PMID 29432896)
- [[Gasoline co-treated with the compound] results in increased abundance of [Particulate Matter co-treated with Polycyclic Aromatic Hydrocarbons]] which results in decreased expression of NDUFAF2 mRNA (PMID 29432896)
- [[Gasoline co-treated with the compound] results in increased abundance of [Particulate Matter co-treated with Polycyclic Aromatic Hydrocarbons]] which results in increased expression of NDUFB11 mRNA (PMID 29432896)
- [[Gasoline co-treated with the compound] results in increased abundance of [Particulate Matter co-treated with Polycyclic Aromatic Hydrocarbons]] which results in decreased expression of NDUFB5 mRNA (PMID 29432896)
- [[Gasoline co-treated with the compound] results in increased abundance of [Particulate Matter co-treated with Polycyclic Aromatic Hydrocarbons]] which results in decreased expression of NDUFS4 mRNA (PMID 29432896)
- [[Gasoline co-treated with the compound] results in increased abundance of [Particulate Matter co-treated with Polycyclic Aromatic Hydrocarbons]] which results in increased expression of NEDD4L mRNA (PMID 29432896)
- the compound promotes the reaction [sodium arsenite results in increased expression of NFATC3 mRNA] (PMID 26220687)
- [sodium arsenite co-treated with the compound] affects the localization of NFATC3 protein (PMID 26220687)
- [sodium arsenite co-treated with the compound] results in increased expression of NFATC3 protein (PMID 26220687)
- sodium arsenite promotes the reaction [the compound results in increased expression of NFATC3 mRNA] (PMID 26220687)
- the compound promotes the reaction [NFATC4 protein binds to SIRT2 protein] (PMID 34474091)
- the compound results in increased expression of and results in increased acetylation of NFATC4 protein (PMID 34474091)
- NFATC4 protein affects the reaction [the compound results in decreased expression of PPARG mRNA] (PMID 34192554)
- NFATC4 protein affects the reaction [the compound results in decreased expression of PPARG protein] (PMID 34192554)
- NFATC4 protein affects the reaction [the compound results in decreased expression of TERT mRNA] (PMID 34192554)
- NFATC4 protein affects the reaction [the compound results in decreased expression of TERT protein] (PMID 34192554)
- NFATC4 protein affects the reaction [the compound results in increased expression of TERF1 mRNA] (PMID 34192554)
- NFATC4 protein affects the reaction [the compound results in increased expression of TERF1 protein] (PMID 34192554)
- NFATC4 protein inhibits the reaction [pterostilbene inhibits the reaction [the compound results in increased expression of RIPK1 protein]] (PMID 34474091)

Compound: Ethanol (MeSH D000431)
